MNXR201414: reaction in the MetaNetX namespace

Reaction: cholesteryl 3-beta-D-galactoside + an N-acylsphing-4-enine = a beta-D-galactosyl-(1<->1')-N-acylsphing-4-enine + cholesterol
Not balanced or not checked.
Compounds:
- cholesteryl 3-beta-D-galactoside (MNXM1131786; chebi:189066), C33H56O6, charge 0, SMILES CC(C)CCC[C@@H](C)[C@H]1CC[C@H]2[C@@H]3CC=C4C[C@@H](O[C@@H]5O[C@H](CO)[C@H](O)[C@H](O)[C@H]5O)CC[C@]4(C)[C@H]3CC[C@]12C
- an N-acylsphing-4-enine (MNXM1364138; chebi:52639), C19H36NO3*, charge 0, SMILES [*]C(=O)N[C@@H](CO)[C@H](O)/C=C/CCCCCCCCCCCCC
- a beta-D-galactosyl-(1<->1')-N-acylsphing-4-enine (MNXM1364157; chebi:18390), C25H46NO8*, charge 0, SMILES [*]C(=O)N[C@@H](CO[C@@H]1O[C@H](CO)[C@H](O)[C@H](O)[C@H]1O)[C@H](O)/C=C/CCCCCCCCCCCCC
- cholesterol (MNXM726122; chebi:16113), C27H46O, charge 0, SMILES CC(C)CCC[C@@H](C)[C@H]1CC[C@H]2[C@@H]3CC=C4C[C@@H](O)CC[C@]4(C)[C@H]3CC[C@]12C

The same reaction in each source database:
- Rhea 70235: a beta-D-galactosyl-(1<->1')-N-acylsphing-4-enine + cholesterol = cholesteryl 3-beta-D-galactoside + an N-acylsphing-4-enine
